Organism: Rattus norvegicus
Source: CORUM 5.0

Subunits:
1. Akap6
2. Pde4d

Complex: Akap6-Pde4d3 complex